Caption: A common thread in the mechanism of action of many sleep pharmacotherapies is NE. A pictorial representation integrating and summarizing the anatomical connections between noradrenergic neurons and the wake- and sleep-promoting systems, as well as potential sites of action of wake- and sleep-promoting drugs, is depicted in . For example, amphetamine directly induces release and blocks reuptake of NE, increasing its extracellular concentration and activating the ascending arousal pathway. And though the mechanism of modafinil has not been determined conclusively yet, its actions are blocked by α1AR antagonists, and there is some evidence that it may act as a NET inhibitor. In contrast, caffeine is one wake-promoting agent that does not appear to have a significant adrenergic component. On the other end of the sleep/wake spectrum, both benzodiazepines and z-drugs act to increase GABA transmission, resulting in inhibition of excitatory signals along arousal pathways, including those from the LC. NE is also involved in the synthesis of melatonin, and thus may help regulate the circadian as well as the homeostatic sleep processes. Finally, most antidepressants, including those used as insomnia treatments, affect the adrenergic system.
Paper: Good Night and Good Luck: Norepinephrine in Sleep Pharmacology. Heather A. Mitchell, et al. Biochem Pharmacol. ;79(6):801-809. PMC2812689, Figure 1
Pathway figure: A common thread in the mechanism of action of many sleep pharmacotherapies is NE
